MNXR133107: gamma-butyrobetaine dioxygenase

Reaction: (R)-carnitine (MNXM1105737) + CO2 (MNXM13) + bromosuccinate (MNXM44792) = 3-Bromo-2-ketoglutarate (MNXM166129) + O2 (MNXM735438) + 4-(trimethylamino)butanoate (MNXM738927)
Mass and charge balanced.
Compounds:
- (R)-carnitine (MNXM1105737; chebi:16347), C7H15NO3, charge 0, SMILES C[N+](C)(C)C[C@H](O)CC(=O)[O-]
- CO2 (MNXM13; chebi:16526), CO2, charge 0, SMILES O=C=O
- bromosuccinate (MNXM44792; chebi:73706), C4H3BrO4, charge -2, SMILES O=C([O-])CC(Br)C(=O)[O-]
- 3-Bromo-2-ketoglutarate (MNXM166129; sabiorkM:21029), C5H3BrO5, charge -2, SMILES O=C([O-])CC(Br)C(=O)C(=O)[O-]
- O2 (MNXM735438; chebi:15379), O2, charge 0, SMILES O=O
- 4-(trimethylamino)butanoate (MNXM738927; chebi:16244), C7H15NO2, charge 0, SMILES C[N+](C)(C)CCCC(=O)[O-]
EC numbers: 1.14.11.1 (gamma-butyrobetaine dioxygenase)

The same reaction in each source database:
- SABIO-RK 6991: O2 + 4-Trimethylammoniobutanoate + 3-Bromo-2-ketoglutarate = CO2 + L-Carnitine + 3-Bromo-succinate
